Relations of Homo sapiens GTPBP10 in Comparative Toxicogenomics Database, through Pathway Commons
This database curates links between chemicals and genes. Its gene-to-gene pairs are inferred by rule, often only because both genes are linked to the same chemical, so the cited papers may not show a direct effect.

GTPBP10 has its expression controlled by PPARA [PMID 19710929].
GTPBP10 is affected by acrolein [PMID 32699268]; aflatoxin M1 [PMID 30928695]; alpha-pinene [PMID 32699268]; benzo[a]pyrene [PMID 27901495]; cyclosporin A [PMID 25562108]; gallic acid [PMID 34408198]; methyl methanesulfonate [PMID 23649840, 26011545]; ozone [PMID 32699268]; phenobarbital [PMID 19159669]; pirinixic acid [PMID 19710929]; ribonucleotide; urethane [PMID 28818685]; volatile organic compound [PMID 32699268].